Hypothetical diaphragm of HS7 induced apoptosis and inhibition of Wnt/Beta-catenin signaling pathway in HT-29 colon cancer cells
Apoptotic Cell Death and Inhibition of Wnt/β-Catenin Signaling Pathway in Human Colon Cancer Cells by an Active Fraction (HS7) from Taiwanofungus camphoratus . Chi-Tai Yeh, et al. Evid Based Complement Alternat Med. 2011;2011:750230. PMC3057579, Figure 9

Hypothetical diaphragm of HS7 induced apoptosis and inhibition of Wnt/β-catenin signaling pathway in HT-29 colon cancer cells. The arrow indicates promotion, and the T-shaped bar indicates repression. Dsh: dishevelled protein, GSK-3β: glycogen synthase kinase-3 beta, APC: adenomatous polyposis coli protein, Tcf/Lef: T-cell factor/lymphocyte enhancer factor family, PARP: poly (ADP-ribose) polymerase.

Possible Homo sapiens genes, matched automatically to the figure's text: BAX, CTNNB1, TEF, MMP7
